L-Cysteinyl-tRNA(Cys) (cpd12255) in ModelSEED biochemistry

formula C23H33N6O17P2R2S, charge -1, mass 355.0

KEGG C03125; BiGG cystrna

Formed in:
- ATP + L-Cysteine + tRNA(Cys) <=> PPi + AMP + H+ + L-Cysteinyl-tRNA(Cys) (rxn06435, EC 6.1.1.16)
- ATP [inside] + L-Cysteine [inside] + tRNA(Cys) [inside] <=> PPi [inside] + AMP [outside] + H+ [outside] + L-Cysteinyl-tRNA(Cys) [inside] (rxn13181)
- O-Phosphoseryl-tRNA(Cys) + S-donor <=> Phosphate + L-Cysteinyl-tRNA(Cys) (rxn14388, EC 2.5.1.73)
- H2S + O-Phosphoseryl-tRNA(Cys) <=> Phosphate + L-Cysteinyl-tRNA(Cys) (rxn39910)
- H+ + H2S + O-phospho-L-seryl-tRNA(Cys) <=> Phosphate + L-Cysteinyl-tRNA(Cys) (rxn49698)
Consumed in:
- 4.2 ATP + 0.05 L-Lysyl-tRNA + 0.13 L-Alanyl-tRNA + 0.07 L-Leucyl-tRNA + 0.03 L-Arginyl-tRNA + 0.04 Gln-tRNA(Gln) + 0.2 Glycyl-tRNA(Gly) + 0.02 L-Methionyl-tRNA + 0.04 L-Seryl-tRNA(Ser) + 0.08 L-Valyl-tRNA(Val) + 0.04 L-Prolyl-tRNA(Pro) + 0.02 L-Tyrosyl-tRNA(Tyr) + 0.04 L-Aspartyl-tRNA(Asp) + 0.04 L-Glutamyl-tRNA-Glu + 0.01 L-Histidyl-tRNA(His) + 0.05 L-Threonyl-tRNA(Thr) + 0.02 L-Cysteinyl-tRNA(Cys) + 0.05 L-Isoleucyl-tRNA(Ile) + 0.04 Asn-tRNA(Asn) + 0.02 L-Phenylalanyl-tRNA(Phe) + 0.01 L-Tryptophanyl-tRNA(Trp) <=> 4.2 ADP + 4.2 Phosphate + 0.0988 Protein + 0.02 tRNA(Tyr) + 0.13 tRNA(Ala) + 0.03 tRNA(Arg) + 0.04 tRNA(Asn) + 0.04 tRNA(Asp) + 0.02 tRNA(Cys) + 0.04 tRNA(Gln) + 0.04 tRNA-Glu + 0.2 tRNA(Gly) + 0.01 tRNA(His) + 0.05 tRNA(Ile) + 0.07 tRNA(Leu) + 0.05 tRNA(Lys) + 0.02 tRNA(Met) + 0.02 tRNA(Phe) + 0.04 tRNA(Pro) + 0.04 tRNA(Ser) + 0.05 tRNA(Thr) + 0.01 tRNA(Trp) + 0.08 tRNA(Val) (rxn12192)
- 19974 H2O + 19944 GTP + 1083 L-Alanyl-tRNA + 777 L-Leucyl-tRNA + 449 L-Arginyl-tRNA + 524 Gln-tRNA(Gln) + 934 Glycyl-tRNA(Gly) + 257 L-Methionyl-tRNA + 598 L-Seryl-tRNA(Ser) + 596 L-Valyl-tRNA(Val) + 436 L-Prolyl-tRNA(Pro) + 253 L-Tyrosyl-tRNA(Tyr) + 660 L-Aspartyl-tRNA(Asp) + 612 L-Glutamyl-tRNA-Glu + 177 L-Histidyl-tRNA(His) + 566 L-Threonyl-tRNA(Thr) + 107 L-Cysteinyl-tRNA(Cys) + 506 L-Isoleucyl-tRNA(Ile) + 507 Asn-tRNA(Asn) + 330 L-Phenylalanyl-tRNA(Phe) + 125 L-Tryptophanyl-tRNA(Trp) + 505 L-Lysine-tRNA (Lys) <=> 19944 Phosphate + 19944 GDP + 28346 H+ + 253 tRNA(Tyr) + 1083 tRNA(Ala) + 449 tRNA(Arg) + 507 tRNA(Asn) + 660 tRNA(Asp) + 107 tRNA(Cys) + 524 tRNA(Gln) + 612 tRNA-Glu + 934 tRNA(Gly) + 177 tRNA(His) + 506 tRNA(Ile) + 777 tRNA(Leu) + 505 tRNA(Lys) + 257 tRNA(Met) + 330 tRNA(Phe) + 436 tRNA(Pro) + 598 tRNA(Ser) + 566 tRNA(Thr) + 125 tRNA(Trp) + 596 tRNA(Val) + protein for shewanella MR-1 (aerobic growth) (rxn13742)
- L-Cysteinyl-tRNA(Cys) <=> tRNA(Cys) + L-Cysteine_biomass (rxn31120)
- L-Cysteinyl-tRNA(Cys) <=> tRNA(Cys) + C00097_biomass (rxn31612)
- H2O + L-Cysteinyl-tRNA(Cys) <=> H+ + L-Cysteine + tRNA(Cys) (rxn49674)